# DNAAF2-HEATR2-SPAG1 complex

Organism: Homo sapiens
Source: CORUM
Cell line: Primary airway epithelial cells; MCIDAS-regulated induced pluripotent stem cells
Purification: coimmunoprecipitation; fluorescent resonance energy transfer
Reference: PMID 29358401

FRET analysis of HEAT domain deletions and human mutations showed that HEATR2 interacted with itself and SPAG1 at multiple HEAT domains, while DNAAF2 interacted with SPAG1 (PMID:29358401).

Subunits (3):
- DNAAF2 (dynein axonemal assembly factor 2): Protein kintoun
- DNAAF5 (dynein axonemal assembly factor 5): Dynein axonemal assembly factor 5
- SPAG1 (sperm associated antigen 1): Sperm-associated antigen 1

Synonyms: DNAAF2-DNAAF5-SPAG1 complex
Functions: cilium movement; cilium assembly
Disease: Human mutations in HEATR2 did not affect this interaction, but triggered the formation of p62/Sequestosome-1-positive aggregates containing the early preassembly proteins, suggesting that degradation of an early preassembly complex is responsible for disease and pointing to key regions required for HEATR2 scaffold stability. It was speculated that HEATR2 is an early scaffold for the initiation of dynein complex assembly in motile cilia (PMID:29358401).OMIM:614874 Ciliary dyskinesia, primary, 18
